# omega-hydroxydecanoate dehydrogenase
EC 1.1.1.66
Class: Oxidoreductases > Acting on the CH-OH group of donors > With NAD+ or NADP+ as acceptor
Systematic name: 10-hydroxydecanoate:NAD+ 10-oxidoreductase

Reaction:
* 10-hydroxydecanoate + NAD+ = 10-oxodecanoate + NADH + H+

Reactions in KEGG:
* 10-Hydroxydecanoic acid + NAD+ <=> 10-Oxodecanoate + NADH + H+ (R03886)

Substrates:
* 10-hydroxydecanoate; NAD+

Products:
* 10-oxodecanoate; NADH; H+

Comment:
* Also acts, more slowly, on 9-hydroxynonanoate and 11-hydroxyundecanoate.

History:
* EC 1.1.1.66 created 1965

References:
* KAMEI S et al. STUDIES ON OMEGA-OXIDATION OF FATTY ACIDS IN VITRO. II. OMEGA-HYDROXY FATTY ACID: NAD OXIDOREDUCTASE. J Biochem 56:72-6 (1964) PMID:14202238
* MITZ MA and HEINRIKSON RL. Omega hydroxy fatty acid dehydrogenase. Biochim Biophys Acta 46:45-50 (1961) PMID:13771448
